MNXR200028: reaction in the MetaNetX namespace

Reaction: NADP(+) + prostaglandin E2 = NADPH + PGK2
Mass and charge balanced.
Compounds:
- NADP(+) (MNXM5; chebi:58349), C21H25N7O17P3, charge -3, SMILES NC(=O)C1=CC=C[N+]([C@@H]2O[C@H](COP(=O)([O-])OP(=O)([O-])OC[C@H]3O[C@@H](N4C=NC5=C4N=CN=C5N)[C@H](OP(=O)([O-])[O-])[C@@H]3O)[C@@H](O)[C@H]2O)=C1
- prostaglandin E2 (MNXM661; chebi:606564), C20H31O5, charge -1, SMILES CCCCC[C@H](O)/C=C/[C@H]1[C@H](O)CC(=O)[C@@H]1C/C=C\CCCC(=O)[O-]
- NADPH (MNXM738702; chebi:57783), C21H26N7O17P3, charge -4, SMILES NC(=O)C1=CN([C@@H]2O[C@H](COP(=O)([O-])OP(=O)([O-])OC[C@H]3O[C@@H](N4C=NC5=C4N=CN=C5N)[C@H](OP(=O)([O-])[O-])[C@@H]3O)[C@@H](O)[C@H]2O)C=CC1
- PGK2 (MNXM74721; chebi:165341), C20H30O5, charge 0, SMILES CCCCC[C@H](O)/C=C/[C@H]1C(=O)CC(=O)[C@@H]1C/C=C\CCCC(=O)O

The same reaction in each source database:
- MetaCyc RXN-23409: prostaglandin E2 + NADP+ => prostaglandin K2 + NADPH + H+
